MNXR95604: 1-hexadecanoyl-sn-glycerol 3-phosphate O-acyltransferase ((9Z)-C18:1) (CoA substrate)

Reaction: 1-hexadecanoyl,2-(9Z)-octadecenoyl-sn-glycerol 3-phosphate (MNXM145699) + CoA (MNXM727276) = (9Z)-octadecenoyl-coa (MNXM728573) + 1-hexadecanoyl-sn-glycero-3-phosphate (MNXM732965)
Not balanced or not checked.

The same reaction in each source database:
- BiGG AGPATCOA1601819Z (1-hexadecanoyl-sn-glycerol 3-phosphate O-acyltransferase ((9Z)-C18:1) (CoA substrate)): Coenzyme A + 1-hexadecanoyl,2-(9Z)-octadecenoyl-sn-glycerol 3-phosphate = 1-hexadecanoyl-sn-glycerol 3-phosphate + (9Z)-octadecenoyl-coa
